Organism: Homo sapiens
Source: HGNC, mainclass

Members (5):
MIOS, SEC13, SEH1L, WDR24, WDR59

Category: GATOR2 subcomplex